7,9,12-Octaketide intermediate 3
KEGG compound C18329

[Properties]
  Formula: C16H15O6SR

[Reactions]
  7,9,12-Octaketide intermediate 2 <=> 7,9,12-Octaketide intermediate 3 + 2 H2O (R09265, EC 4.2.1.-)
  7,9,12-Octaketide intermediate 3 <=> Octaketide bicyclic intermediate + H2O (R09305, EC 4.-.-.-)

[Pathways]
  Biosynthesis of type II polyketide backbone (map01056)
  Biosynthesis of type II polyketide products (map01057)
  Metabolic pathways (map01100)
  Biosynthesis of secondary metabolites (map01110)

[Modules]
  Type II polyketide backbone biosynthesis, acyl-CoA + malonyl-CoA => polyketide (M00778)

[Comment]
  Generic compound in reaction hierarchy

[Cross-references]
  PubChem: 124489003
  ChEBI: 81675
